MNXR164777: ultra-long-chain ceramide synthase

Reaction: H(+) + CoA + N-(30-hydroxytriacontanoyl)-sphinganine = sphinganine + 30-hydroxytriacontanoyl-CoA
Mass and charge balanced.
EC numbers: 2.3.1.298 (ultra-long-chain ceramide synthase)

The same reaction in each source database:
- MetaCyc RXN-20387: 30-hydroxytriacontanoyl-CoA + sphinganine => N-(30-hydroxytriacontanoyl)-sphinganine + coenzyme A + H+
